Olfr957 (MGI:MGI:3030791)
Organism: Mus musculus
Type: Gene Ontology causal activity model

Annotated activities:
- Or8g36 acts causally upstream of or within sensory perception of smell [sequence alignment: PMID 14611657]
- Or8g36 acts causally upstream of or within G protein-coupled receptor signaling pathway [sequence alignment: PMID 14611657]
- Or8g36 has olfactory receptor activity [sequence alignment: PMID 14611657]
Other statements:
- Or8g36 (located in membrane) [sequence alignment: PMID 14611657]